Organism: Homo sapiens
Category: Metabolite Pathway / Metabolic

## Compounds and other labels in the diagram
Amino acids; Antigen; Protein

Pathway: Streptococcus pneumoniae type 4 capsular polysaccharide antigen Drug Metabolism (SMP0128198)